4-hydroxybenzoylcholine
Mus musculus, Comparative Toxicogenomics Database, MeSH C039127

Effects on cell and tissue processes:
- [Atrazine affects choline metabolic process] which results in increased abundance of 4-hydroxybenzoylcholine, in Liver (PMID 33485040)
